# Amylin receptor 3 complex
Organism: Rattus norvegicus
Complex Portal accession: CPX-249
Also called: Amylin receptor AMY1, CALCR/RAMP1; AMY1 complex
Assembly: Heterodimer

A transmembrane, G-protein-coupled signalling receptor complex that serves as receptor for amylin polypeptide (Amy). Amylin is produced in beta-islet cells of the pancreas. It is implicated in selective inhibition of insulin-stimulated glucose utilization and glycogen deposition in muscle, gastric emptying, gastric acid secretion, postprandial glucagon secretion and food intake and aids weight loss. CALCR only acts as amylin receptor when bound by RAMP proteins. In the absence of RAMP proteins, CALCR functions as calcitonin receptor. Unlike the calcitonin receptor-like receptors (CPX-248, CPX-244, CPX-245), the calcitonin receptor can migrate to the plasma membrane without guidance from RAMP proteins.

Gene Ontology: adenylate cyclase-activating G-protein coupled receptor signaling pathway (GO:0007189); amylin receptor complex 3 (GO:0150058); amylin binding (GO:0097645); amylin receptor 3 signaling pathway (GO:0150061); amylin receptor activity (GO:0097643)

Components:
Calcr (Calcitonin receptor, UniProt P32214), 1 copy
Ramp3 (Receptor activity-modifying protein 3, UniProt Q9JJ73), 1 copy

Ligands: Amylin (Amy, P12969-PRO_0000004122)
ChEMBL targets: CHEMBL2109235
Evidence: biological system reconstruction evidence based on inference from background scientific knowledge used in manual assertion (ECO:0005547)